Mercuric Chloride
Rodentia, Comparative Toxicogenomics Database, MeSH D008627

Mercuric Chloride results in increased secretion of protein:
- IL4 (PMID 11485386)
